Pathway figure: Incisional Pain: Novel Finding on Long Noncoding RNA XIST/miR-340-5p/RAB1A Axis
Paper: Mechanism of Incisional Pain: Novel Finding on Long Noncoding RNA XIST/miR-340-5p/RAB1A Axis. Juan Liao, et al. ASN Neuro. 2021 Jan-Dec;13:17590914211049056. PMC8613904, F7

Caption: The Mechanism Diagram of LncRNA XIST/miR-340-5p/RAB1A Axis Activating NF-κB Signal Pathway in Enhancing Inflammatory Response and Postoperative Pain of PIP Rat Models
